Paper: PMC13195521
Pathway figure: Schematic illustration and energy diagram of the photocatalytic production of H2O2 over a photoactive COF-based material via the ORR pathway or WOR pathway, where potentials are given against the normal hydrogen electrode (NHE) at pH = 0
